Regulon: TPP regulon
Species: Bacteroides vulgatus ATCC 8482
Database: RegPrecise 3
Biological process: Thiamine biosynthesis
Effector: Thiamine pyrophosphate
Regulator family: RF00059
Regulog: TPP - Bacteroidaceae
Regulator type: RNA regulatory element
Size: 8 genes in 1 operons
Method: comparative genomics reconstruction; positions are relative to the first gene's start codon

Regulated operons:
- thiS-thiE-thiG-thiC-BVU_3544-BVU_3545-thiH-thiF. Element: GTAAAACAAAGGGGT... at -164 (score 68.9). Genes: thiS (BVU_3540): Sulfur carrier protein ThiS; thiE (BVU_3541): Thiamin-phosphate pyrophosphorylase (EC 2.5.1.3); thiG (BVU_3542): Thiazole synthase; thiC (BVU_3543): Phosphomethylpyrimidine synthase; BVU_3544: hypothetical protein; BVU_3545: Putative iron-sulfur flavoprotein; thiH (BVU_3546): 2-iminoacetate synthase (EC 1.3.99.n2); thiF (BVU_3547): Sulfur carrier protein adenylyltransferase ThiF.
